A compound

Properties
Formula: CO2R

Reactions
Acyl-CoA + H2O <=> CoA + this compound (R00383, EC 3.1.2.18, 3.1.2.19)
GTP + this compound + CoA <=> GDP + Orthophosphate + Acyl-CoA (R00394, EC 6.2.1.10)
Aldehyde + NAD+ + H2O <=> this compound + NADH + H+ (R00538, EC 1.2.1.3, 1.2.1.5)
Acyl phosphate + H2O <=> this compound + Orthophosphate (R00539, EC 3.6.1.7)
Nitrile + 2 H2O <=> this compound + Ammonia (R00540, EC 3.5.5.1, 3.5.5.2)
5'-Acylphosphoadenosine + H2O <=> AMP + this compound (R00542, EC 3.6.1.20)
3-Acylpyruvate + H2O <=> this compound + Pyruvate (R00543, EC 3.7.1.5)
Aldehyde + Acceptor + H2O <=> this compound + Reduced acceptor (R00544, EC 1.2.99.6, 1.2.99.7)
N6-Acyl-L-lysine + H2O <=> this compound + L-Lysine (R00545, EC 3.5.1.17)
N-Acyl-L-aspartate + H2O <=> this compound + L-Aspartate (R00546, EC 3.5.1.15)
S-Acylglutathione + H2O <=> this compound + Glutathione (R00547, EC 3.1.2.7)
Ester + H2O <=> Alcohol + this compound (R00630, EC 3.1.1.1)
Aldehyde + NADP+ + H2O <=> this compound + NADPH + H+ (R00634, EC 1.2.1.4, 1.2.1.5)
Aldehyde + Oxygen + H2O <=> this compound + Hydrogen peroxide (R00635, EC 1.2.3.1)
Acylcholine + H2O <=> Choline + this compound (R01029, EC 3.1.1.8)
N-Acyl-L-amino acid + H2O <=> this compound + L-Amino acid (R01263, EC 3.5.1.14)
Phosphatidylcholine + H2O <=> 1-Acyl-sn-glycero-3-phosphocholine + this compound (R01313, EC 3.1.1.4)
Phosphatidylcholine + H2O <=> 2-Acyl-sn-glycero-3-phosphocholine + this compound (R01314, EC 3.1.1.32)
Triacylglycerol + H2O <=> Diacylglycerol + this compound (R01369, EC 3.1.1.3, 3.1.1.34)
N-Acylsphingosine + H2O <=> this compound + Sphingosine (R01493, EC 3.5.1.23)
N-Acyl-D-glutamate + H2O <=> this compound + D-Glutamate (R01581, EC 3.5.1.82)
Anilide + H2O <=> this compound + Aniline (R01862, EC 3.5.1.13)
Penicillin + H2O <=> this compound + 6-Aminopenicillanate (R02170, EC 3.5.1.11)
N-Acyl-D-aspartate + H2O <=> this compound + D-Aspartate (R02182, EC 3.5.1.83)
N-Acyl-D-amino acid + H2O <=> this compound + D-Amino acid (R02192, EC 3.5.1.81)
sn-Glycero-3-phosphocholine + this compound <=> 2-Acyl-sn-glycero-3-phosphocholine + H2O (R02744, EC 3.1.1.5)
1-Phosphatidyl-D-myo-inositol + H2O <=> 1-Acylglycerophosphoinositol + this compound (R03360, EC 3.1.1.52)
1,2-Diacyl-3-beta-D-galactosyl-sn-glycerol + 2 H2O <=> 3-beta-D-Galactosyl-sn-glycerol + 2 this compound (R03467, EC 3.1.1.26)
Acyl phosphate + D-Hexose <=> this compound + D-Hexose phosphate (R03841, EC 2.7.1.61)
Monocarboxylic acid amide + H2O <=> this compound + Ammonia (R03909, EC 3.5.1.4)
Diacylglycerol + H2O <=> 1-Acylglycerol + this compound (R05209, EC 3.1.1.3, 3.1.1.79)
Amide + H2O <=> this compound + Ammonia (R06134, EC 3.5.1.1, 3.5.1.19)
Aldehyde + H2O + 2 Oxidized ferredoxin <=> this compound + 2 Reduced ferredoxin + 2 H+ (R07158, EC 1.2.7.5)
1-Acyl-sn-glycero-3-phosphocholine + H2O <=> sn-Glycero-3-phosphocholine + this compound (R07291, EC 3.1.1.5)
1-Acylglycerol + H2O <=> Glycerol + this compound (R07293, EC 3.1.1.79)
O-1-Alk-1-enyl-2-acyl-sn-glycero-3-phosphoethanolamine + H2O <=> 1-(1-Alkenyl)-sn-glycero-3-phosphoethanolamine + this compound (R07379, EC 3.1.1.4)
1-Radyl-2-acyl-sn-glycero-3-phosphocholine + H2O <=> 1-Organyl-2-lyso-sn-glycero-3-phosphocholine + this compound (R07387, EC 3.1.1.4)
Acyl phosphate + D-Glucose <=> this compound + D-Glucose 6-phosphate (R08404, EC 2.7.1.61)
Acyl phosphate + D-Mannose <=> this compound + D-Mannose 6-phosphate (R08405, EC 2.7.1.61)
Acyl phosphate + D-Fructose <=> this compound + D-Fructose 6-phosphate (R08406, EC 2.7.1.61)
Acyl phosphate + D-Fructose <=> this compound + D-Fructose 1-phosphate (R08407, EC 2.7.1.61)
N-Acyl-L-homoserine lactone + H2O <=> L-Homoserine lactone + this compound (R09646, EC 3.5.1.97)
Eugenol + this compound + NADP+ <=> Coniferyl ester + NADPH + H+ (R09930, EC 1.1.1.318)
N-Acyl-aromatic-L-amino acid + H2O <=> Aromatic amino acid + this compound (R10621, EC 3.5.1.114)
Aldehyde + Quinone + H2O <=> this compound + Hydroquinone (R10911, EC 1.2.5.2)
N-Acyl-L-glutamine + H2O <=> L-Glutamine + this compound (R12478, EC 3.5.1.133)
Aldehyde + H2O + Oxidized ferredoxin <=> this compound + 2 Reduced ferredoxin + H+ (R13386, EC 1.97.1.13)
Alkanesulfonate + 2 H2O + 4 Oxidized ferredoxin <=> this compound + Sulfite + 4 Reduced ferredoxin + H+ (R13387, EC 1.97.1.13)

The compound described above: Carboxylate
KEGG compound C00060
Also called: R-COOH; Monocarboxylate; Carboxylic acid

Comment
Generic compound in reaction hierarchy

Cross-references
PubChem: 3360
ChEBI: 35757
